# Benzoyl cyanide
KEGG compound C21329
Also called: Benzoyl nitrile

Properties
* Formula: C8H5NO
* Exact mass: 131.0371
* Mol weight: 131.13

Reactions
* Mandelonitrile + Oxygen <=> Benzoyl cyanide + Hydrogen peroxide (R11380, EC 1.1.3.49)

Cross-references
* CAS: 613-90-1
* PubChem: 319075053
